Diclofenac
Oryctolagus cuniculus, Comparative Toxicogenomics Database, MeSH D004008

Diclofenac results in decreased activity of protein:
- DHRS11 (PMID 30926317)

Interactions in context:
- Diclofenac inhibits the reaction [ABCC1 protein results in increased export of Fluorescein] (PMID 17404811)
